MNXR147486: (-)-bornyl-diphosphate lyase (decyclizing)

Reaction: (2E)-geranyl diphosphate = (2R,4S)-bornyl diphosphate
Mass and charge balanced.
Compounds:
- (2E)-geranyl diphosphate (MNXM100; chebi:58057), C10H17O7P2, charge -3, SMILES CC(C)=CCC/C(C)=C/COP(=O)([O-])OP(=O)([O-])[O-]
- (2R,4S)-bornyl diphosphate (MNXM734451; chebi:64285), C10H17O7P2, charge -3, SMILES CC1(C)[C@H]2CC[C@]1(C)[C@H](OP(=O)([O-])OP(=O)([O-])[O-])C2
EC numbers: 5.5.1.22 ((-)-bornyl diphosphate synthase)

The same reaction in each source database:
- KEGG R10509 ((-)-bornyl-diphosphate lyase (decyclizing)): Geranyl diphosphate <=> (-)-Bornyl diphosphate
- Rhea 32707: (2E)-geranyl diphosphate = (2R,4S)-bornyl diphosphate
- ModelSEED rxn40289 ((-)-bornyl-diphosphate lyase (decyclizing)): Geranyldiphosphate = (-)-Bornyl diphosphate
